acyl-CoA hydrolysis

Organism: Arabidopsis thaliana
Source: AraCyc PMN 17

Identifier: PWY-5148
Pathway class: Fatty Acid and Lipid Biosynthesis
References: PMID 14660652, 18702504

Summary:
Supporting evidence for this pathway in Arabidopsis thaliana col: This pathway is on the list of Ubiquitous Plant Pathways (UPP) that was generated for the COMET project, which includes pathways that are thought to be present in all or most land plants. All UPP pathways are automatically imported into databases regardless of Pathologic predictions. Summary from MetaCyc: Fatty acids are often found in the cell in the activated form of an acyl-coA (see long-chain fatty acid activation). Acyl-CoAs are used in the biosynthesis of many cellular products and components. In plants they are involved in the biosynthesis of membrane lipids, seed storage lipids, wax, cutins and suberin. Acyl-CoA thioesterase hydrolyzes fatty acyl-CoAs to free fatty acids. In eukaryotes, the enzyme activity has been detected in the cytosol, ER, mitochondrion and peroxisome. In prokaryotes, the enzymes activity is localized in the periplasm and cytosol. In prokaryotes acyl-CoA thiesterases are involved in catabolism, supporting growth on fatty acids or conjugated fatty acid as the sole source of carbon [PMID 18702504]. The physiological roles of acyl-CoA thioesterase in eukaryotic organisms remain unclear. Works in animal and yeast shed some preliminary clue about the involvement of the enzyme in fatty acid oxidation. AT1G01710.1 is the first cloned plant acyl-CoA thioesterase [PMID 14660652]. The gene is highly expressed in mature tissues rather than in germinating seedlings where fatty acid beta-oxidation predominantly occurs. It indicates the role of AT1G01710.1 is not linked to fatty acid oxidation.

Reactions in order:
1. a 2,3,4-saturated fatty acyl CoA + H2O => a 2,3,4-saturated fatty acid + coenzyme A + H+ (EC 3.1.2.20; THIOESTER-RXN)
   enzyme: acyl-CoA hydrolase, encoded by AT4G00520

Genes (9): AT4G00520, AT2G30720, AT5G48370, AT3G61200, AT3G16175, AT1G52191, AT1G04290, AT2G29590, AT1G01710
